Single-strand annealing (SSA) is a DNA double-strand break (DSB) repair (DSBR) system which uses homologous repeats flanking a DSB
Single-Strand Annealing in Cancer. Janusz Blasiak. Int J Mol Sci. 2021 Feb;22(4):2167. PMC7926775, F1

Single-strand annealing (SSA) is a DNA double-strand break (DSB) repair (DSBR) system which uses homologous repeats flanking a DSB. Therefore, SSA is a pathway in the homology-directed repair (HDR), which includes homologous recombination repair (HRR), synthesis-dependent strand annealing (SDSA), and break-induced recombination (BIR). The other group of DSBR pathways, non-homologous end joining (NHEJ), in its canonical form (C-NHEJ) is independent of homology, but its backup variant (B-NHEJ) uses microhomology (2-4 bp), taking the form of microhomology-mediated end joining (MMEJ). HDR and MMEJ, in contrary to C-NHEJ, require DNA end resection to expose 3′ single-stranded DNA fragments. These fragments may undergo further, extensive resection and invade double-stranded DNA (Donor), which provides a template DNA as in HRR, SDSA, and BIR when active RAD51 (RAD51 Double Strand Break Repair Protein) is present. When there is no active RAD51 or, despite its presence, no donor DNA, 3′ ss overhangs produced in the end resection process may be a substrate for SSA. After initial resection B-NHEJ may occur, especially when short homologous sequences are located near the DSB (MMEJ).

Automatic matches of the figure's words to Homo sapiens gene names (unchecked): GATA3, ENG, RAD51, KCNJ11, CALR
